Curated chemical-gene interactions, Comparative Toxicogenomics Database
Organism: Bos taurus

The compound results in increased activity of protein:
- SOD1 (PMID 16804677)

The compound affects the expression of mRNA:
- VDR (PMID 16490722)

Interactions in context:
- the compound inhibits the reaction [Guanosine Triphosphate inhibits the reaction [Histamine binds to HRH1 protein]] (PMID 3728201)

Compound: Magnesium (MeSH D008274)
